diisobutyl phthalate
Caenorhabditis elegans, Comparative Toxicogenomics Database, MeSH C025605

Effects on cell and tissue processes:
- Ascorbic Acid inhibits the reaction [diisobutyl phthalate affects taxis] (PMID 24349328)
- diisobutyl phthalate affects taxis (PMID 24349328)
- Ascorbic Acid inhibits the reaction [diisobutyl phthalate affects thermotaxis] (PMID 24349328)
- diisobutyl phthalate affects thermotaxis (PMID 24349328)
